Role of NUAK1 in anti-oxidant signalling
Is oxidative stress MYC’s Achilles heel?. Nathiya Muthalagu, et al. Cell Death Differ. 2018 Jul;25(7):1189-1190. PMC6030217, Fig. 1

The role of NUAK1 in anti-oxidant signalling. Reactive Oxygen species mobilise the anti-oxidant master regulatory transcription factor NRF2 by inhibiting KEAP1 and indirectly suppressing GSK3β. Inhibitory phosphorylation of GSK3β by AKT requires concomitant suppression of the PP1β phosphatase by NUAK1. NRF2 moreover drives expression of NUAK1, firmly placing NUAK1 in the oxidative stress response pathway. MYC has many influences on ROS homeostasis and establishes an ectopic dependency on the NUAK1/NRF2 pathway to sustain tumour cell viability

Automatic matches of the figure's words to Homo sapiens gene names (unchecked): NUAK1, MYC, GSK3B, KEAP1
